HUS1 checkpoint protein
KEGG ortholog K10903
Symbol: HUS1

Pathways
Homologous recombination (map03440)
Cellular senescence (map04218)

Functional classification
KEGG Orthology (KO) > Brite Hierarchies > Protein families: genetic information processing > DNA repair and recombination proteins
DNA repair and recombination proteins > Eukaryotic type > Check point factors > Rad9-Hus1-Rad1 complex

Genes in model organisms
Homo sapiens (human): HUS1
Mus musculus (house mouse): Hus1
Drosophila melanogaster (fruit fly): Hus1-like
Caenorhabditis elegans (nematode): hus-1
Arabidopsis thaliana (thale cress): AT1G52530
Rattus norvegicus (rat): Hus1
Danio rerio (zebrafish): hus1
Schizosaccharomyces pombe (fission yeast): hus1
Oryza sativa japonica (Japanese rice): 4336469

References
Cotta-Ramusino C et al. A DNA damage response screen identifies RHINO, a 9-1-1 and TopBP1 interacting protein required for ATR signaling. Science 332:1313-7 (2011) doi:10.1126/science.1203430
